Tetrahydrofolate interconversion in Helicobacter pylori (strain ATCC 700392 / 26695) (Campylobacter pylori)

Class: One-carbon metabolism

Member: Bifunctional protein FolD, gene folD (HP_0577), UniProt P56467, EC 1.5.1.5, 3.5.4.9
  (6R)-5,10-methylene-5,6,7,8-tetrahydrofolate + NADP(+) = (6R)-5,10-methenyltetrahydrofolate + NADPH [RHEA:22812]
  (6R)-5,10-methenyltetrahydrofolate + H2O = (6R)-10-formyltetrahydrofolate + H(+) [RHEA:23700]
  Function: Catalyzes the oxidation of 5,10-methylenetetrahydrofolate to 5,10-methenyltetrahydrofolate and then the hydrolysis of 5,10-methenyltetrahydrofolate to 10-formyltetrahydrofolate.
  Evidence for the pathway: by sequence model
Member: Serine hydroxymethyltransferase, gene glyA (HP_0183), UniProt P56089, EC 2.1.2.1
  (6R)-5,10-methylene-5,6,7,8-tetrahydrofolate + glycine + H2O = (6S)-5,6,7,8-tetrahydrofolate + L-serine [RHEA:15481]
  Cofactors: pyridoxal 5'-phosphate
  Location: Cytoplasm
  Evidence for the pathway: by sequence model
